Candidate Homo sapiens genes, from OCR of the figure and alias matching: PDK1, TSC1, TSC2, RHEB, EIF4E, RPS6

Caption: Regulation of the mTOR signaling pathway. The mTOR signaling pathway is controlled through various upstream kinases (e.g. AMPK, AKT, and MK2) that converge on the tuberous sclerosis complex, TSC1•TSC2. TSC2 is a GTPase-activator protein for Rheb which is a positive effector of signaling through mTOR. mTOR signals to downstream targets such as 4E-BP1 and S6K1 as a complex with the regulatory proteins raptor and GβL as described in detail in the text.
Paper: Amino acids as regulators of gene expression. Scot R Kimball, et al. Nutr Metab (Lond). 2004;1:3-3. PMC524028, F2
Pathway figure: Regulation of the mTOR signaling pathway
